# STT3B, STT3B, subunit of the oligosaccharyltransferase complex (catalytic) (Homo sapiens)

Lipid-related gene in the LIPID MAPS Proteome Database (LMP006028). Gene ID 201595. UniProt Q8TCJ2.

Synonyms: CDG1X; SIMP; STT3-B
Alternate names: dolichyl-diphosphooligosaccharide--protein glycosyltransferase subunit STT3B; homolog of yeast STT3; oligosaccharyl transferase subunit STT3B; source of immunodominant MHC-associated peptides homolog; dolichyl-diphosphooligosaccharide protein glycotransferase; STT3, subunit of the oligosaccharyltransferase complex, homolog B
Map Location: 3p23
EC Number: 2.4.99.18
Summary: The protein encoded by this gene is a catalytic subunit of a protein complex that transfers oligosaccharides onto asparagine residues. Defects in this gene are a cause of congenital disorder of glycosylation Ix (CDG1X). [provided by RefSeq, Jun 2014]
Catalytic Activity: Dolichyl diphosphooligosaccharide + [protein]- L-asparagine = dolichyl diphosphate + a glycoprotein with the oligosaccharide chain attached by N-beta-D-glycosyl linkage to a protein L-asparagine.
Disease: Congenital disorder of glycosylation 1X (CDG1X) [MIM
Function: Catalytic subunit of the N-oligosaccharyl transferase (OST) complex which catalyzes the transfer of a high mannose oligosaccharide from a lipid-linked oligosaccharide donor to an asparagine residue within an Asn-X-Ser/Thr consensus motif in nascent polypeptide chains. N-glycosylation occurs cotranslationally and the complex associates with the Sec61 complex at the channel-forming translocon complex that mediates protein translocation across the endoplasmic reticulum (ER). STT3B is present in a small subset of OST complexes and mediates both cotranslational and post-translational N-glycosylation of target proteins: STT3B-containing complexes are required for efficient cotranslational glycosylation and while they are less competent than STT3A-containing complexes for cotranslational glycosylation, they have the ability to mediate glycosylation of some nascent sites that are not accessible for STT3A. STT3B-containing complexes also act post-translationally and mediate modification of skipped glycosylation sites in unfolded proteins. Plays a role in ER-associated degradation (ERAD) pathway that mediates ubiquitin-dependent degradation of misfolded endoplasmic reticulum proteins by mediating N-glycosylation of unfolded proteins, which are then recognized by the ERAD pathway and targeted for degradation. Mediates glycosylation of the disease variant AMYL- TTR 'Asp-38' of TTR at 'Asn-118', leading to its degradation.
Pathway: Protein modification; protein glycosylation.
Similarity: Belongs to the STT3 family.
Subcellular Location: Endoplasmic reticulum membrane; Multi-pass membrane protein.
Subunit: Component of the oligosaccharyltransferase (OST) complex (By similarity). OST seems to exist in different forms which contain at least RPN1, RPN2, OST48, DAD1, OSTC, KRTCAP2 and either STT3A or STT3B. OST can form stable complexes with the Sec61 complex or with both the Sec61 and TRAP complexes. {ECO
Tissue Specificity: Expressed in heart, brain, placenta, lung, liver, muscle, kidney and pancreas. Expressed in skin fibroblasts (at protein level).
KEGG pathways: N-Glycan biosynthesis; Protein processing in endoplasmic reticulum
GO function: dolichyl-diphosphooligosaccharide-protein glycotransferase activity (IMP)
GO process: co-translational protein modification (IMP); ER-associated ubiquitin-dependent protein catabolic process (IMP); glycoprotein catabolic process (IMP); post-translational protein modification (IMP); protein N-linked glycosylation via asparagine (IMP); response to unfolded protein (IMP)
GO component: integral component of membrane (IEA); membrane (IDA); oligosaccharyltransferase complex (ISS)
Domains: Oligosaccharyl transferase, STT3 subunit